Relations of Homo sapiens NCOA2 in PhosphoSitePlus, through Pathway Commons

NCOA2 has its phosphorylation controlled by CDK9 [PMID 19664994, 20068231, 20071362, 20363803, 20393185, 21406692 and 20 more]; CSNK2A1 [PMID 19664994, 20068231, 20071362, 20363803, 20393185, 21406692 and 20 more]; MAPK1 [PMID 11301320, 18669648, 19369195, 19413330, 21406692, 21712546 and 13 more]; MAPK3 [PMID 11301320, 18669648, 19369195, 19413330, 21406692, 21712546 and 13 more].